Type: chemical
Organism: Homo sapiens

Targets:
1. [this chemical] down-regulates MAP2K1 by chemical inhibition. Other
2. [this chemical] down-regulates MAP2K2 by chemical inhibition. Other
3. [this chemical] down-regulates MEK1/2 (protein family) by chemical inhibition. Other

Regulator: U0126.EtOH
Identifier: CHEBI:90692